Regulog: AraR - Clostridia-1
Species: Clostridia-1
Database: RegPrecise 3
Biological process: Arabinose utilization
Effector: Arabinose
Regulator family: GntR/Others
Regulator type: Transcription factor
Regulation mode: repressor
Genomes: Clostridium beijerincki NCIMB 8052 (14 genes); Clostridium acetobutylicum ATCC 824 (14 genes)
Most common sites: CATCTTGTATGTACAACATT, AAGCTTGTACATACATCAAA, GATGTGGTACGTACATGTTT, TTTCATGTATGTACAAGTAT, AAAATTGTACATACAATTAT, CATGAAGTACGTACAACATA

Regulated gene orthologs, most conserved first:
- araA (L-arabinose isomerase (EC 5.3.1.4)): 2 of 2 genomes (Cbei_4457, CAC1342)
- epiA (L-arabinose-specific 1-epimerase (mutarotase)): 2 of 2 genomes (Cbei_4465, CAC1349)
- araD (L-ribulose-5-phosphate 4-epimerase (EC 5.1.3.4)): 2 of 2 genomes (Cbei_4455, CAC1341)
- Cbei_4461 (Putative arabinose-regulated ABC transport system, ATP-binding protein): 1 of 2 genomes (Cbei_4461)
- Cbei_4460 (Putative arabinose-regulated ABC transport system, permease protein): 1 of 2 genomes (Cbei_4460)
- Cbei_4459 (Putative arabinose-regulated ABC transport system, permease protein): 1 of 2 genomes (Cbei_4459)
- araJ (Predicted arabinose response two-component system sensor histidine kinase): 1 of 2 genomes (Cbei_4464)
- araI (Predicted arabinose response two-component system sensor histidine kinase/response regulator hybrid): 1 of 2 genomes (Cbei_4463)
- Cbei_4451 (hypothetical protein): 1 of 2 genomes (Cbei_4451)
- araF (L-arabinose-binding periplasmic protein precursor AraF (TC 3.A.1.2.2)): 1 of 2 genomes (Cbei_4450)
- araG (L-arabinose transport, ATP binding protein): 1 of 2 genomes (Cbei_4449)
- araH (L-arabinose transport system permease protein (TC 3.A.1.2.2)): 1 of 2 genomes (Cbei_4448)
- arb43 (Alpha-L-arabinofuranosidase II precursor (EC 3.2.1.55)): 1 of 2 genomes (CAC1529)
- araT (putative arabinoside transporter): 1 of 2 genomes (CAC1530)
- araE (Arabinose-proton symporter): 1 of 2 genomes (CAC1339)
- abf3 (Alpha-N-arabinofuranosidase (EC 3.2.1.55)): 1 of 2 genomes (CAC3436)
- araR (Transcriptional repressor of arabinoside utilization operon, GntR family): 1 of 2 genomes (CAC1340)
- ptk (Xylulose-5-phosphate phosphoketolase (EC 4.1.2.9)): 1 of 2 genomes (CAC1343)
- araK (novel Ribulokinase (EC 2.7.1.16)): 1 of 2 genomes (CAC1344)
- araE/xylT (Arabinose-proton symporter): 1 of 2 genomes (CAC1345)
- tkt (Transketolase (EC 2.2.1.1)): 1 of 2 genomes (CAC1348)
